Possible Homo sapiens genes, matched automatically to the figure's text: MIF, MT-CO2, CD74

Caption: Graphical representations of Microphage migration inhibitory factor (MIF) regulation of innate immunity signaling pathway and comparison of the gene- perturbation induced by the treatments (A) TNF-α challenge without α-tocopherol pre-treatment, and (B) TNF-α challenge with α-tocopherol pre-treatment respectively.Notes: Red-notes and green-notes indicate up- and down-regulated genes, respectively. For simplication, α-tocopherol treatment is not shown.
Paper: Alpha-Tocopherol Alters Transcription Activities that Modulates Tumor Necrosis Factor Alpha (TNF-α) Induced Inflammatory Response in Bovine Cells. Cong-Jun Li, et al. Gene Regul Syst Bio. 2012;6:1-14. PMC3256998, F5
Pathway figure: Alpha-Tocopherol Alters Transcription Activities that Modulates Tumor Necrosis Factor Alpha (TNF-α) Induced Inflammatory Response in Bovine Cells.
